Type: synthetic organic

Targets:
phosphodiesterase 4A [PDE4A] (inhibitor, inhibition, family selective; pIC50 6.5; human; PMID 9177268)
phosphodiesterase 4B [PDE4B] (inhibitor, inhibition, family selective; pIC50 6.4; human; PMID 9177268)
phosphodiesterase 4C [PDE4C] (inhibitor, inhibition, family selective; pIC50 5.4; human; PMID 9177268)
phosphodiesterase 4D [PDE4D] (inhibitor, inhibition, family selective; pIC50 6.2; human; PMID 9177268)

Ligand: Ro20-1724